UDP-2-acetamido-4-amino-2,4,6-trideoxyglucose (cpd02819) in ModelSEED biochemistry

formula C17H27N4O15P2, charge -1, mass 589.0; SMILES CC(=O)N[C@H]1[C@H](OP(=O)([O-])OP(=O)([O-])OC[C@H]2O[C@@H](n3ccc(=O)[nH]c3=O)[C@H](O)[C@@H]2O)O[C@H](C)[C@@H]([NH3+])[C@@H]1O; InChIKey FUUMLYWEEZBCQR-ZNSWQWQUSA-M

Synonyms: N-[5-amino-2-[[[5-[(2,4-dioxo-1H-pyrimidin-1-yl)]-3,4-dihydroxy- tetrahydrofuran-2-yl]methoxy-hydroxy-phosphinoyl]oxy-hydroxy- phosphinoyl]oxy-4-hydroxy-6-methyl-tetrahydropyran-3-yl]acetamide; UDP-2-acetamido-4-amino-2,4,6-trideoxy-alpha-D-glucose; UDP-4-amino-4,6-dideoxy-N-acetyl-alpha-D-glucosamine; UDP-4-amino-4,6-dideoxy-alpha-D-N-acetyl-D-glucosamine; UDP-N-acetylbacillosamine

KEGG C04630; MetaCyc UDP-2-ACETAMIDO-4-AMINO-246-TRIDEOXYGL

Consumed in:
- 2-Oxoglutarate + UDP-2-acetamido-4-amino-2,4,6-trideoxyglucose <=> L-Glutamate + UDP-2-acetamido-4-dehydro-2,6-dideoxyglucose (rxn03122, EC 2.6.1.34, 2.6.1.91)
- Acetyl-CoA + UDP-2-acetamido-4-amino-2,4,6-trideoxyglucose <=> CoA + H+ + UDP-2,4-diacetamido-2,4,6-trideoxy-alpha-D-glucopyranose (rxn40003, EC 2.3.1.203)